PITPNM2 (phosphatidylinositol transfer protein, membrane-associated 2)
Signalling relations curated in SPIKE. Organism: Homo sapiens.

Upstream: CREB1 activates (+) PITPNM2 by transcription regulation. CREB1 TF target genes [Sherman 2010, PMID 20864035]